C2CD2 (Homo sapiens): relations recorded in Comparative Toxicogenomics Database
This database curates links between chemicals and genes. Its gene-to-gene pairs are inferred by rule, often only because both genes are linked to the same chemical, so the cited papers may not show a direct effect.

C2CD2 has its expression controlled by ESR2 [PMID 19059307]; INS [PMID 28628672]; NOG [PMID 27188386]; PPARA [PMID 19710929].
C2CD2 is affected by 17beta-estradiol [PMID 14699072]; 3-isobutyl-1-methyl-7H-xanthine [PMID 28628672]; FR900359 [PMID 37730182]; Lactic Acid [PMID 30851411]; N(alpha)-methyl-L-tryptophan [PMID 31054353]; Resveratrol [PMID 23557933]; acrolein [PMID 32699268]; aflatoxin B1 [PMID 27153756, 30157460]; alpha-pinene [PMID 32699268]; benzo[a]pyrene [PMID 27901495, 30157460]; benzo[a]pyrene diol epoxide I [PMID 19150397]; bisphenol A [PMID 31601247]; bisphenol F [PMID 28628672]; caffeine [PMID 35688186]; coumarin [PMID 35688186]; cytarabine [PMID 21198554]; dexamethasone [PMID 25047013, 28628672]; dorsomorphin [PMID 27188386]; indometacin [PMID 28628672]; methyl methanesulfonate [PMID 23649840]; methylmercury chloride [PMID 28001369]; ozone [PMID 32699268]; panobinostat [PMID 26272509, 27188386]; paracetamol [PMID 21420995]; phenylmercury acetate [PMID 26272509, 27188386].
C2CD2 is affected by picoxystrobin [PMID 33512557]; pirinixic acid [PMID 19710929]; quercetin [PMID 21632981]; raloxifene hydrochloride [PMID 14699072, 19059307]; silicon dioxide [PMID 25895662, 34973136]; tamoxifen [PMID 14699072, 19059307]; temozolomide [PMID 31758290]; tert-butyl hydroperoxide [PMID 15336504]; thimerosal [PMID 27188386]; trichostatin A [PMID 24935251, 26272509, 27188386]; triclosan [PMID 30510588]; valproic acid [PMID 17292431, 17963808, 23179753, 24383497, 24935251, 25979313 and 4 more]; volatile organic compound [PMID 32699268].